EC 3.4.14.4: dipeptidyl-peptidase III (BRENDA) (part 3 of 3)
Reaction: release of an N-terminal dipeptide from a peptide comprising four or additional information residues, with broad specificity. Also acts on dipeptidyl 2-naphthylamides.

Rastija, V.; Agic, D.; Tomic, S.; Nikolic, S.; Hranjec, M.; Grace, K.Z.; Abramic, M. Synthesis, QSAR, and molecular dynamics simulation of amidino-substituted benzimidazoles as dipeptidyl peptidase III inhibitors (2015), Acta Chim. Slov., 62, 867-878 .
Organisms: Homo sapiens
Protein: DPP3 (Q9NY33)
Inhibitors (-): 6-(4,5-dihydro-1H-imidazol-2-yl)-2-[(E)-2-phenylethenyl]-1H-benzimidazole (0.01 mM, 97.8% inhibition)
Source tissue: erythrocyte
Crystal structure: QSAR and molecular dynamics simulation of inhibitor binding. Compounds that contain two imidazolinyl groups, with only one sp3-hybridized nitrogen atom each, are potent inhibitors. Most of the interactions of imidazolinyl groups are achieved by electrostatic forces with the residuals Ser108, Gly110, Tyr318, and Ala416 of the lower domain, and with the residuals Tyr417, Asn545, and Glu667 of the upper domain. The phenyl groups of compound 6-(4,5-dihydro-1H-imidazol-2-yl)-2-[(E)-2-phenylethenyl]-1H-benzimidazole interact mainly by means of van der Waals and electrostatic forces with the residuals Ile386, Pro387, Ala388, Phe556, Gln566, and Met569, as well as the cyclobutane ring with His568

Karacic, Z.; Vukelic, B.; Ho, G.; Jozic, I.; Sucec, I.; Salopek-Sondi, B.; Kozlovic, M.; Brenner, S.; Ludwig-Mueller, J.; Abramic, M. A novel plant enzyme with dual activity An atypical Nudix hydrolase and a dipeptidyl peptidase III (2017), Biol. Chem., 398, 101-112 .
Organisms: Arabidopsis thaliana, Physcomitrium patens
Protein: NUDT3 (Q8L831) (sequence contains a pentapeptide HEXXH, and at the N-terminus, a Nudix box) [Arabidopsis thaliana]; LOC112282639 (A9TLP4) (sequence contains a pentapeptide HEXXH, and at the N-terminus, a Nudix box) [Physcomitrium patens]
Substrates and products: Ala-Ala-2-naphthylamide + H2O -> Ala-Ala + 2-naphthylamine [Physcomitrium patens, Arabidopsis thaliana]; Ala-Arg-2-naphthylamide + H2O -> Ala-Arg + 2-naphthylamine [Physcomitrium patens, Arabidopsis thaliana]; Arg-Arg-2-naphthylamide + H2O -> Arg-Arg + 2-naphthylamine [Physcomitrium patens, Arabidopsis thaliana]; Gly-Arg-2-naphthylamide + H2O -> Gly-Arg + 2-naphthylamine [Physcomitrium patens]; enzyme additionally hydrolyzes isopentenyl diphosphate and dephosphorylates purine nucleotides ADP, dGDP, dGTP, and 8-oxo-dATP with strong preference for oxidized dATP [Physcomitrium patens, Arabidopsis thaliana]; Phe-Arg-2-naphthylamide + H2O -> Phe-Arg + 2-naphthylamine [Physcomitrium patens]; Pro-Arg-2-naphthylamide + H2O -> Pro-Arg + 2-naphthylamine [Physcomitrium patens, Arabidopsis thaliana]
Metals and ions: Co2+ (significant activation) [Physcomitrium patens, Arabidopsis thaliana]; not activating: Mg2+, Mn2+ and Zn2+ [Physcomitrium patens, Arabidopsis thaliana]
KM: 0.0032 mM for Arg-Arg-2-naphthylamide (pH 7.9, 37°C) [Arabidopsis thaliana]; 0.005 mM for Ala-Arg-2-naphthylamide (pH 7.9, 37°C) [Arabidopsis thaliana]; 0.0106 mM for Arg-Arg-2-naphthylamide (pH 7.4, 37°C) [Physcomitrium patens]; 0.0172 mM for Ala-Arg-2-naphthylamide (pH 7.4, 37°C) [Physcomitrium patens]; 0.0408 mM for Pro-Arg-2-naphthylamide (pH 7.9, 37°C) [Arabidopsis thaliana]; 0.24 mM for Ala-Ala-2-naphthylamide (pH 7.9, 37°C) [Arabidopsis thaliana]
kcat: 0.002 s-1 for Arg-Arg-2-naphthylamide (pH 7.9, 37°C) [Arabidopsis thaliana]; 0.0106 s-1 for Ala-Arg-2-naphthylamide (pH 7.4, 37°C) [Physcomitrium patens]; 0.0137 s-1 for Arg-Arg-2-naphthylamide (pH 7.4, 37°C) [Physcomitrium patens]; 0.0338 s-1 for Ala-Ala-2-naphthylamide (pH 7.9, 37°C) [Arabidopsis thaliana]; 0.0372 s-1 for Pro-Arg-2-naphthylamide (pH 7.9, 37°C) [Arabidopsis thaliana]; 0.0415 s-1 for Ala-Arg-2-naphthylamide (pH 7.9, 37°C) [Arabidopsis thaliana]
kcat/KM: 0.16 mM-1 s-1 for Ala-Ala-2-naphthylamide (pH 7.9, 37°C) [Arabidopsis thaliana]; 0.62 mM-1 s-1 for Arg-Arg-2-naphthylamide (pH 7.9, 37°C) [Arabidopsis thaliana]; 0.91 mM-1 s-1 for Pro-Arg-2-naphthylamide (pH 7.9, 37°C) [Arabidopsis thaliana]; 8.3 mM-1 s-1 for Ala-Arg-2-naphthylamide (pH 7.9, 37°C) [Arabidopsis thaliana]; 10.21 mM-1 s-1 for Ala-Arg-2-naphthylamide (pH 7.4, 37°C) [Physcomitrium patens]; 21.48 mM-1 s-1 for Arg-Arg-2-naphthylamide (pH 7.4, 37°C) [Physcomitrium patens]
Subunits: monomer (1 * 88000, SDS-PAGE) [Physcomitrium patens, Arabidopsis thaliana]
Molecular weight: 88000 Da (PAGE) [Physcomitrium patens, Arabidopsis thaliana]
pH optimum: 7.4 [Physcomitrium patens]; 7.9 [Arabidopsis thaliana]
pI: 5.1 (isoelectric focusing) [Physcomitrium patens]; 5.5 (isoelectric focusing) [Arabidopsis thaliana]
Names used: NUDT3 [Arabidopsis thaliana]; PHYPA_007037 [Physcomitrium patens]

Agic, D.; Brkic, H.; Tomic, S.; Karacic, Z.; Spoljarevic, M.; Lisjak, M.; Beslo, D.; Abramic, M. Validation of flavonoids as potential dipeptidyl peptidase III inhibitors Experimental and computational approach (2017), Chem. Biol. Drug Des., 89, 619-627 .
Organisms: Homo sapiens
Protein: DPP3 (Q9NY33)
Substrates and products: Arg-Arg-2-naphthylamide + H2O -> Arg-Arg + 2-naphthylamine
Inhibitors (-): fisetin; galangin; genistein; kaempferol; luteolin
IC50: 0.022 mM for luteolin (pH 7.4, 37°C); 0.0234 mM for galangin (pH 7.4, 37°C); 0.0249 mM for fisetin (pH 7.4, 37°C); 0.0329 mM for kaempferol (pH 7.4, 37°C); 0.0366 mM for genistein (pH 7.4, 37°C)
Crystal structure: molecular dynamics simulations of the complex with luteolin. The 3' and 4' hydroxyl group on B-ring as well as 5 and 7 hydroxyl group on A-ring helps luteolin to interact with the Asn391, Asn406, Tyr417, His450, Glu451, Val447, Glu512, Asn545, Gln566, and Arg572 residues
Cloning: expression in Escherichia coli

Agic, D.; Brkic, H.; Kazazic, S.; Tomic, A.; Abramic, M. Aprotinin interacts with substrate-binding site of human dipeptidyl peptidase III (2018), J. Biomol. Struct. Dyn., 37, 3596-3606 .
Organisms: Homo sapiens
Protein: DPP3 (Q9NY33)
Inhibitors (-): Aprotinin
Crystal structure: molecular modeling of docking. Aprotinin interacts by its canonical binding epitope with the substrate binding cleft of DPP III. Thereby, free N-terminus of aprotinin is distant from the active-site zinc. The enzyme-inhibitor complex is stabilized by intermolecular hydrogen bonding network, electrostatic and hydrophobic interactions which mostly involve constituent amino acid residues of the DPP III substrate binding subsites S1, S1', S2, S2' and S3'
Names used: DPP3

Cvitesic, A.; Sabljic, I.; Makarevic, J.; Abramic, M. Novel dipeptidyl hydroxamic acids that inhibit human and bacterial dipeptidyl peptidase III (2016), J. Enzyme Inhib. Med. Chem., 31, 40-45 .
Organisms: Bacteroides thetaiotaomicron, Bacteroides thetaiotaomicron DSM 2079, Homo sapiens
Protein: BT_1846 (Q8A6N1) [Bacteroides thetaiotaomicron, Bacteroides thetaiotaomicron DSM 2079]; DPP3 (Q9NY33) [Homo sapiens]
Substrates and products: Arg-Arg-2-naphthylamide + H2O -> Arg-Arg + 2-naphthylamine [Homo sapiens, Bacteroides thetaiotaomicron, Bacteroides thetaiotaomicron DSM 2079]
Inhibitors (-): H-Phe-Gly-NHOH (competitive) [Bacteroides thetaiotaomicron, Homo sapiens]; H-Phe-Leu-NHOH (competitive) [Bacteroides thetaiotaomicron, Homo sapiens]; H-Phe-Phe-NHOH (competitive) [Bacteroides thetaiotaomicron, Homo sapiens]; H-Tyr-Phe-NHOH (competitive) [Bacteroides thetaiotaomicron, Homo sapiens]
Ki: 0.000028 mM for H-Phe-Phe-NHOH (pH 7.4, 25°C) [Homo sapiens]; 0.00003 mM for H-Tyr-Phe-NHOH (pH 7.4, 25°C) [Homo sapiens]; 0.000049 mM for H-Phe-Phe-NHOH (pH 7.4, 25°C) [Bacteroides thetaiotaomicron]; 0.000062 mM for H-Tyr-Phe-NHOH (pH 7.4, 25°C) [Bacteroides thetaiotaomicron]; 0.000075 mM for H-Phe-Leu-NHOH (pH 7.4, 25°C) [Bacteroides thetaiotaomicron]; 0.00065 mM for H-Phe-Leu-NHOH (pH 7.4, 25°C) [Homo sapiens]; 0.000795 mM for H-Phe-Gly-NHOH (pH 7.4, 25°C) [Bacteroides thetaiotaomicron]; 0.00463 mM for H-Phe-Gly-NHOH (pH 7.4, 25°C) [Homo sapiens]
Names used: BT_1846 [Bacteroides thetaiotaomicron]

Prajapati, S.C.; Chauhan, S.S. Human dipeptidyl peptidase III mRNA variant I and II are expressed concurrently in multiple tumor derived cell lines and translated at comparable efficiency in vitro (2016), Mol. Biol. Rep., 43, 457-462 .
Organisms: Homo sapiens
Function: physiological function (DPP III overexpression and angiotensin II stimulation in angiotensin II type 1 receptor expressing HEK293T cells leads to a significant decrease in intracellular Ca2+)
Source tissue: SCC-4 cell (concurrent expression of mRNA variants DPP III V-I and V-II); SiHa cell (concurrent expression of mRNA variants DPP III V-I and V-II); SKOV-1 cell (expression of mRNA variant DPP III V-II only); U-87MG cell (concurrent expression of mRNA variants DPP III V-I and V-II)
Application: medicine (multiple tumor derived cell lines show concurrent expression and a comparable in vitro translational efficiency for mRNA variants DPP III V-I and II)

Attri, P.; Jodha, D.; Singh, J.; Dhanda, S. Purification, kinetic and functional characterization of membrane bound dipeptidyl peptidase-III from NCDC 252 a probiotic lactic acid bacteria (2018), Mol. Biol. Rep., 45, 973-986 .
Organisms: Pediococcus acidilactici
Substrates and products: Arg-Arg-beta-naphthylamide + H2O -> Arg-Arg + beta-naphthylamine; Gly-Arg-beta-naphthylamide + H2O -> Gly-Arg + beta-naphthylamine (6.1% of the activity with Arg-Arg-beta-naphthylamide); Lys-Arg-beta-naphthylamide + H2O -> Lys-Arg + beta-naphthylamine (8% of the activity with Arg-Arg-beta-naphthylamide); no substrates: Arg-4-methyl-beta-naphthylamide, Ser-beta-naphthylamide, Leu-beta-naphthylamide, Pro-beta-naphthylamide, Val-beta-naphthylamide, Asp-beta-naphthylamide, Ile-beta-naphthylamide, Phe-beta-naphthylamide, Tyr-beta-naphthylamide, Trp-beta-naphthylamide, Gly-beta-naphthylamide, Arg-Phe-Ala-beta-naphthylamide, Gly-Pro-Leu-beta-naphthylamide, benzyloxycarbonyl-Phe-Arg-4-methyl-beta-naphthylamide, N-benzoyl-DL-Arg-beta-naphthylamide
Inhibitors (-): AEBSF (0.2 mM, 84% inhibition); Ca2+ (0.2 mM, 40% inhibition); EDTA (10 mM, 60% inhibition); K+ (0.2 mM, 40% inhibition); leupeptin (0.1 mM, 71% inhibition); Mg2+ (0.2 mM, 60% inhibition); Mn2+ (0.2 mM, 80% inhibition); o-phenanthroline (1 mM, 70% inhibition); PMSF (0.2 mM, 88% inhibition); Zn2+ (0.2 mM, 80% inhibition)
KM: 0.009 mM for Arg-Arg-beta-naphthylamide (pH 8.5, 37°C)
Specific activity: 206.67 µmol/min/mg (pH 8.5, 37°C)
Localisation: membrane
Subunits: tetramer (1 * 33020, 1 * 30310, 1 * 25010, and 1 * 19900, SDS-PAGE)
Molecular weight: 108000 Da (PAGE)
pH optimum: 8.5
pH range: 6 (50% of maximum activity); 10 (50% of maximum activity)
Temperature optimum: 37 °C
Temperature range: 20 °C (50% of maximum activity); 40 °C (50% of maximum activity)
pH stability: 7.5-9.5
Thermal stability: 37 °C (stable up to)
Organic solvents: DMSO (slight activation up to 2% v/v, inhibitory above); Ethanol (slight activation up to 4% v/v, inhibitory above)

Tomin, M.; Tomic, S. Dynamic properties of dipeptidyl peptidase III from Bacteroides thetaiotaomicron and the structural basis for its substrate specificity - a computational study (2017), Mol. Biosyst., 13, 2407-2417 .
Organisms: Bacteroides thetaiotaomicron
Substrates and products: Arg-Arg-2-naphthylamide + H2O -> Arg-Arg + 2-naphthylamine; Lys-Arg-2-naphtylamide + H2O -> Lys-Arg + 2-naphthylamine
Variants: C450S (residues Gly383 and Glu320 form significantly less hydrogen bonds with substrate Arg-Arg-2-naphthylamide than in the wild type enzyme)
Crystal structure: molecular modelling study of wild-type and its C450S mutant, as well as their complexes with substrates Arg-Arg-2-naphthylamide and Lys-Ala-2-naphtylamide

Sabljic, I.; Mestrovic, N.; Vukelic, B.; Macheroux, P.; Gruber, K.; Luic, M.; Abramic, M. Crystal structure of dipeptidyl peptidase III from the human gut symbiont Bacteroides thetaiotaomicron (2017), PLoS ONE, 12, e0187295 .
Organisms: Bacteroides thetaiotaomicron, Bacteroides thetaiotaomicron DSM 2079
Protein: BT_1846 (Q8A6N1) [Bacteroides thetaiotaomicron, Bacteroides thetaiotaomicron DSM 2079]
Metals and ions: Zinc (enzyme is a zinc-metallopeptidase of the M49 family) [Bacteroides thetaiotaomicron]
Inhibitors (-): Tyr-Phe-NHOH [Bacteroides thetaiotaomicron]
Localisation: cytosol [Bacteroides thetaiotaomicron]
Crystal structure: the ligand-free structure (refined to 2.4 A) is in the open conformation, while in the presence of the inhibitor Tyr-Phe-NHOH, the closed form (refined to 3.3 A) is observed. Compared to the closed form, the two domains of the open form are rotated away from each other by about 28 degrees [Bacteroides thetaiotaomicron]
Names used: BT_1846 [Bacteroides thetaiotaomicron]

Hromic-Jahjefendic, A.; Jajcanin Jozic, N.; Kazazic, S.; Grabar Branilovic, M.; Karacic, Z.; Schrittwieser, J.H.; Das, K.M.P.; Tomin, M.; Oberer, M.; Gruber, K.; Abramic, M.; Tomic, S. A novel Porphyromonas gingivalis enzyme An atypical dipeptidyl peptidase III with an ARM repeat domain (2017), PLoS ONE, 12, e0188915 .
Organisms: Porphyromonas gingivalis
Protein: PG_0317 (Q7MX92)
Substrates and products: Ala-Arg-2-naphthylamide + H2O -> Ala-Arg + 2-naphthylamine; Arg-Arg-2-naphthylamide + H2O -> Arg-Arg + 2-naphthylamine; Arg-Arg-4-methylcoumarin 7-amide + H2O -> Arg-Arg + 7-amino-4-methylcoumarin; DRVYIHPF + H2O -> IHPF + ? (i.e. angiotensin II); IVYPW + H2O -> YPW + ?; Phe-Arg-2-naphthylamide + H2O -> Phe-Arg + 2-naphthylamine; VVYPW + H2O -> YPW + ? (i.e. tynorphin)
KM: 0.00097 mM for Arg-Arg-2-naphthylamide (pH 8.0, 37°C); 0.00256 mM for Arg-Arg-4-methylcoumarin 7-amide (pH 8.0, 37°C)
kcat: 0.29 s-1 for Arg-Arg-4-methylcoumarin 7-amide (pH 8.0, 37°C); 0.75 s-1 for Arg-Arg-2-naphthylamide (pH 8.0, 37°C)
kcat/KM: 113 mM-1 s-1 for Arg-Arg-4-methylcoumarin 7-amide (pH 8.0, 37°C); 773 mM-1 s-1 for Arg-Arg-2-naphthylamide (pH 8.0, 37°C)
Function: physiological function (the enzyme possesses a C-terminal extension containing an Armadillo type fold similar to the AlkD family of bacterial DNA glycosylases. The Km values for both Arg-Arg substrates are increased by 4fold when the C-terminal domain is removed. kcat values are reduced 120fold in the case of Arg-Arg-4-methylcoumarin 7-amide, and 250fold in the case of Arg-Arg-2-naphthylamide, resulting in a 470fold and 1050fold reduction in the catalytic efficiency, respectively. Complementation assays in a DNA repair-deficient Escherichia coli strain indicate the absence of alkylation repair function)
Subunits: x * 102000, SDS-PAGE
Names used: PG_0317

Sabljic, I.; Tomin, M.; Matovina, M.; Sucec, I.; Tomacic Paic, A.; Tomic, A.; Abramic, M.; Tomic, S. The first dipeptidyl peptidase III from a thermophile Structural basis for thermal stability and reduced activity (2018), PLoS ONE, 13, e0192488 .
Organisms: Caldithrix abyssi, Caldithrix abyssi DSM 13497
Protein: Cabys_2252 (H1XW48) [Caldithrix abyssi, Caldithrix abyssi DSM 13497]
Substrates and products: Ala-Ala-2-naphtylamide + H2O -> Ala-Ala + 2-naphthylamine (103% of the activity with Arg-Arg-2-naphtylamide) [Caldithrix abyssi, Caldithrix abyssi DSM 13497]; Ala-Arg-2-naphtylamide + H2O -> Ala-Arg + 2-naphthylamine (65% of the activity with Arg-Arg-2-naphtylamide) [Caldithrix abyssi, Caldithrix abyssi DSM 13497]; Arg-Arg-2-naphtylamide + H2O -> Arg-Arg + 2-naphthylamine [Caldithrix abyssi, Caldithrix abyssi DSM 13497]; Gly-Arg-2-naphtylamide + H2O -> Gly-Arg + 2-naphthylamine (167% of the activity with Arg-Arg-2-naphtylamide) [Caldithrix abyssi, Caldithrix abyssi DSM 13497]; Phe-Arg-2-naphtylamide + H2O -> Phe-Arg + 2-naphthylamine (129% of the activity with Arg-Arg-2-naphtylamide) [Caldithrix abyssi, Caldithrix abyssi DSM 13497]; Pro-Arg-2-naphtylamide + H2O -> Pro-Arg + 2-naphthylamine (143% of the activity with Arg-Arg-2-naphtylamide) [Caldithrix abyssi]
Metals and ions: Zinc (the zinc ion is essential for the enzyme activity. It is positioned in the lower part of the upper domain where it is pentacoordinated by two histidines) [Caldithrix abyssi]
Inhibitors (-): EDTA (complete loss of activity) [Caldithrix abyssi]; activities in phosphate buffers are singnificantly lower than in Tris-Hcl buffer [Caldithrix abyssi]; o-phenanthroline (complete loss of activity) [Caldithrix abyssi]
KM: 0.031 mM for Arg-Arg-2-naphtylamide (pH 7.0, 25°C) [Caldithrix abyssi]; 0.035 mM for Arg-Arg-2-naphtylamide (pH 7.0, 50°C) [Caldithrix abyssi]; 0.329 mM for Gly-Arg-2-naphtylamide (pH 7.0, 50°C) [Caldithrix abyssi]
kcat: 0.2 s-1 for Arg-Arg-2-naphtylamide (pH 7.0, 25°C) [Caldithrix abyssi]; 2.53 s-1 for Gly-Arg-2-naphtylamide (pH 7.0, 50°C) [Caldithrix abyssi]; 3.07 s-1 for Arg-Arg-2-naphtylamide (pH 7.0, 50°C) [Caldithrix abyssi]
kcat/KM: 6.63 mM-1 s-1 for Arg-Arg-2-naphtylamide (pH 7.0, 25°C) [Caldithrix abyssi]; 7.67 mM-1 s-1 for Gly-Arg-2-naphtylamide (pH 7.0, 50°C) [Caldithrix abyssi]; 87.3 mM-1 s-1 for Arg-Arg-2-naphtylamide (pH 7.0, 50°C) [Caldithrix abyssi]
pH optimum: 7 [Caldithrix abyssi]
Temperature optimum: 50 °C [Caldithrix abyssi]
Names used: Cabys_2252 [Caldithrix abyssi]

Matovina, M.; Agic, D.; Abramic, M.; Matic, S.; Karacic, Z.; Tomic, S. New findings about human dipeptidyl peptidase III based on mutations found in cancer (2017), RSC Adv., 7, 36326-36334 .
Organisms: Homo sapiens
Protein: DPP3 (Q9NY33)
Substrates and products: Ala-Arg-2-naphthylamide + H2O -> Ala-Arg + 2-naphthylamine (poor substrate); Arg-Arg-2-naphthylamide + H2O -> Arg-Arg + 2-naphthylamine (preferred substrate); Phe-Arg-2-naphthylamide + H2O -> Phe-Arg + 2-naphthylamine (poor substrate)
KM: 0.0021 mM for Arg-Arg-2-naphthylamide (pH 8.6, 37°C, mutant R510Q); 0.0041 mM for Arg-Arg-2-naphthylamide (pH 8.6, 37°C, mutant R510K); 0.0045 mM for Arg-Arg-2-naphthylamide (pH 8.6, 37°C, mutant R510W); 0.0055 mM for Arg-Arg-2-naphthylamide (pH 8.6, 37°C, wild-type); 0.1146 mM for Arg-Arg-2-naphthylamide (pH 7.4, 37°C, mutant G313A)
kcat: 0.012 s-1 for Arg-Arg-2-naphthylamide (pH 8.6, 37°C, mutant R510W); 0.224 s-1 for Arg-Arg-2-naphthylamide (pH 7.4, 37°C, mutant G313A); 1.35 s-1 for Arg-Arg-2-naphthylamide (pH 8.6, 37°C, mutant R510Q); 27.53 s-1 for Arg-Arg-2-naphthylamide (pH 8.6, 37°C, mutant R510K); 35.4 s-1 for Arg-Arg-2-naphthylamide (pH 8.6, 37°C, wild-type)
kcat/KM: 2 mM-1 s-1 for Arg-Arg-2-naphthylamide (pH 7.4, 37°C, mutant G313A); 3 mM-1 s-1 for Arg-Arg-2-naphthylamide (pH 8.6, 37°C, mutant R510W); 864 mM-1 s-1 for Arg-Arg-2-naphthylamide (pH 8.6, 37°C, mutant R510Q); 6475 mM-1 s-1 for Arg-Arg-2-naphthylamide (pH 8.6, 37°C, wild-type); 7066 mM-1 s-1 for Arg-Arg-2-naphthylamide (pH 8.6, 37°C, mutant R510K)
Specific activity: 0.026 µmol/min/mg (substrate Ala-Arg-2-naphthylamide, pH 8.6, 37°C); 0.027 µmol/min/mg (substrate Phe-Arg-2-naphthylamide, pH 8.6, 37°C); 47.9 µmol/min/mg (substrate Arg-Arg-2-naphthylamide, pH 8.6, 37°C)
Variants: G313A (mutation detected in human cancer, strong decrease in activity. Mutation significantly increases the enzyme flexibility, particularly that of the binding site including the H450ELLGH455 motif, and influences the substrate interactions with the catalytic His568); G313W (mutation detected in human cancer, almost abolishes activity); R510K (mutation detected in human cancer, substitution mildly decreases enzyme activity for Arg-Arg-2-naphtylamide substrate); R510Q (mutation detected in human cancer, strong decrease in activity); R510W (mutation detected in human cancer, almost abolishes activity. Mutation significantly increases the enzyme flexibility, particularly that of the binding site including the H450ELLGH455 motif, and influences the substrate interactions with the catalytic His568)

Chen, S.B.; Zhang, H.; Chen, S.; Ye, X.F.; Li, Z.K.; Liu, W.D.; Cui, Z.L.; Huang, Y. Structural and functional characterization of a new bacterial dipeptidyl peptidase III involved in fruiting body formation in myxobacteria (2022), Int. J. Mol. Sci., 24, 631.
Organisms: Corallococcus sp. EGB
Protein: A0A5H1ZR28 (CTCC No. M2012528)
Substrates and products: L-Arg-L-Arg-2-naphthylamide + H2O -> L-Arg-L-Arg + 2-naphthylamine
Metals and ions: Zn2+ (indispensable for enzyme activity)
Inhibitors (-): Co2+ (77.5% residual activity at 5 mM); EDTA (the enzyme retains 20% and 1% of activity when using 1 mM and 5 mM EDTA, and it is completely inhibited by 10 mM EDTA)
KM: 0.57891 mM for L-Arg-L-Arg-2-naphthylamide (at pH 7.0 and 50°C)
kcat: 1.34 s-1 for L-Arg-L-Arg-2-naphthylamide (at pH 7.0 and 50°C)
Function: physiological function (the enzyme plays a role in the fruiting body development)
Subunits: homodimer (2 * 62480, calculated from amino acid sequence); homodimer (2 * 62000, SDS-PAGE)
Molecular weight: 117700 Da (gel filtration)
pH optimum: 7 (in Tris-HCl buffer)
pH range: 7-8.5 (the enzyme is active at pH 7.0-8.5)
Temperature range: 50-60 °C (the enzyme is active at 50-60°C, and enzyme activity abruptly declines at 70°C)
pI: 7.9 (calculated from amino acid sequence)
Thermal stability: 60-70 °C (the enzyme is stable up to 60°C for 1 h, while 60% of activity is lost after 1 h at 70°C)
Stability: the enzyme is inactive in phosphate buffer pH 7.0
Crystal structure: sitting drop vapor diffusion method, using 0.1 M sodium acetate trihydrate, pH 4.6, 23.5% (w/v) PEG 3350, and 0.1% (w/v) n-octyl-beta-D-glucoside
Cloning: expressed in Escherichia coli BL21(DE3) cells
Purification: Ni-NTA column chromatography
Names used: dipeptidyl peptidase III; DPP III
kcat/KM Value [1/(mM*s)]: 2.31 (at pH 7.0 and 50°C)